PMID:30971389 miR144/451 mouse
Organism: Mus musculus
Type: Gene Ontology causal activity model

Activities:
1. activity of Mir144 [PMID 30971389]
   occurs in: erythroblast [PMID 30971389]
2. activity of Mir451a [PMID 30971389]
   occurs in: erythroblast [PMID 30971389]
3. activity of Mir451b [PMID 30971389]
   occurs in: erythroblast [PMID 30971389]
4. activity of Mir144 [PMID 30971389]
   occurs in: embryo [PMID 30971389]
5. activity of Mir451a [PMID 30971389]
   occurs in: embryo [PMID 30971389]
6. activity of Mir451b [PMID 30971389]
   occurs in: embryo [PMID 30971389]
7. activity of Mir144 [PMID 30971389]
   part of: erythrocyte differentiation [PMID 30971389]
8. activity of Mir451a [PMID 30971389]
   part of: erythrocyte differentiation [PMID 30971389]
9. activity of Mir451b [PMID 30971389]
   part of: erythrocyte differentiation [PMID 30971389]
10. activity of Mir144 [PMID 30971389]
   part of: gene expression [PMID 30971389]
11. activity of Mir451a [PMID 30971389]
   part of: gene expression [PMID 30971389]
12. activity of Mir451b [PMID 30971389]
   part of: gene expression [PMID 30971389]
13. activity of Mir144 [PMID 30971389]
   part of: mRNA catabolic process [PMID 30971389]
14. activity of Mir451a [PMID 30971389]
   part of: mRNA catabolic process [PMID 30971389]
15. activity of Mir451b [PMID 30971389]
   part of: mRNA catabolic process [PMID 30971389]
16. activity of Mir144 [PMID 30971389]
   part of: mRNA destabilization [PMID 30971389]
17. activity of Mir451a [PMID 30971389]
   part of: mRNA destabilization [PMID 30971389]
18. activity of Mir451b [PMID 30971389]
   part of: mRNA destabilization [PMID 30971389]
19. activity of Mir451a [PMID 30971389]
   part of: miRNA-mediated post-transcriptional gene silencing (input Cox10; input Cab39) [PMID 30971389]
20. activity of Mir451a [PMID 30971389]
   part of: mitochondrial ATP synthesis coupled electron transport [PMID 30971389]
21. activity of Mir451b [PMID 30971389]
   part of: miRNA-mediated post-transcriptional gene silencing (input Cox10; input Cab39) [PMID 30971389]
22. activity of Mir451b [PMID 30971389]
   part of: mitochondrial ATP synthesis coupled electron transport [PMID 30971389]
23. activity of Mir451a [PMID 30971389]
   part of: regulation of mitochondrial membrane potential [PMID 30971389]
24. activity of Mir451b [PMID 30971389]
   part of: regulation of mitochondrial membrane potential [PMID 30971389]
Other statements:
- Mir122 (part of RNAi effector complex) [PMID 30971389]
- Mir144
- Mir144 (part of RNAi effector complex) [PMID 30971389]
- Mir16-1 (part of RNAi effector complex) [PMID 30971389]
- Mir16-2 (part of RNAi effector complex) [PMID 30971389]
- Mir451a
- Mir451a (part of RNAi effector complex) [PMID 30971389]
- Mir451b
- Mir451b (part of RNAi effector complex) [PMID 30971389]
- Mir486 (part of RNAi effector complex) [PMID 30971389]
- RNAi effector complex
- erythrocyte differentiation
- gene expression
- mRNA catabolic process
- mRNA destabilization
- molecular_function

Gene products: Cab39, Cox10, Mir122, Mir144, Mir16-1, Mir16-2, Mir451a, Mir451b, Mir486